MNXR194466: reaction in the MetaNetX namespace

Reaction: reduced [NADPH--hemoprotein reductase] (MNXM1090405) + (-)-casbene (MNXM1120399) + O2 (MNXM735438) = oxidized [NADPH--hemoprotein reductase] (MNXM1090406) + 8-hydroxycasbene (MNXM1120400) + H2O (WATER)
Not balanced or not checked.

The same reaction in each source database:
- Rhea 65584: (-)-casbene + reduced [NADPH--hemoprotein reductase] + O2 = 8-hydroxycasbene + oxidized [NADPH--hemoprotein reductase] + H2O + H(+)
